Oleylethanolamide
Mus musculus, Comparative Toxicogenomics Database, MeSH C440229

Interactions in context:
- Oleylethanolamide binds to and results in increased activity of PPARA protein (PMID 19017711)
- [Oleylethanolamide binds to and results in increased activity of PPARA protein] affects the reaction [Glucose affects the abundance of Calcium] (PMID 19017711)
